Organism: Homo sapiens
Source: HPMR, functional category of intercellular communication
Parent category: receptor

Members (4):
1. LINGO1, LINGO2, LINGO3, LINGO4

Category: lingo coreceptors for nogo p75